Iglc1 (MGI:MGI:99546)
Organism: Mus musculus
Type: Gene Ontology causal activity model

Annotated activities:
- Iglc1 has protein binding; input Ighm [PMID 1373499]
Other statements:
- Iglc1 (located in external side of plasma membrane) [PMID 1373499]
- Iglc1 (part of B cell receptor complex) [PMID 1373499]